13(S)-HODE (cpd10459) in ModelSEED biochemistry

formula C18H31O3, charge -1, mass 295.0; SMILES CCCCC[C@H](O)/C=C/C=C\CCCCCCCC(=O)[O-]; InChIKey HNICUWMFWZBIFP-IRQZEAMPSA-M

Synonyms: (13S)-Hydroxyoctadecadienoic acid; (13S)-hydroxy-(9Z,11E)-octadecadienoate; (9Z, 11E)-(13S)-13-Hydroxyoctadeca-9,11-dienoic acid; (9Z,11E)-(13S)-13-Hydroxyoctadeca-9,11-dienoic acid; (9Z,11E,13S)-13-hydroxyoctadeca-9,11-dienoate; (9Z,11E,13S)-13-hydroxyoctadecadienoate

KEGG C14762; MetaCyc CPD-24625; ChEBI 90850; BiGG 13Shocdcy1829Z11Ea

Formed in:
- 2 H+ + 13(S)-HPODE => H2O + 13(S)-HODE (rxn35270)
- 2 GSH + 13(S)-HPODE => H2O + Oxidized glutathione + 13(S)-HODE (rxn52709)
Consumed in:
- NAD + 13(S)-HODE <=> NADH + H+ + 13-KODE (rxn04864)
- H2O + 13(S)-HODE => 2 GSH + 13(S)-HPODE (rxn57298)
- 13(S)-HODE + Acceptor <=> 13-KODE + Donor-H2 (rxn59037)